Organism: Homo sapiens
Source: DisGeNet, disease

Members (4):
1. CSF3, IFNA2, NBN, XRCC1

Category: Oral Mucositis